MNXR180205: TR_met870_c_g

Reaction: GDP-L-fucose [side 1] = GDP-L-fucose [side 2]
Mass and charge balanced. Transport between compartments.

The same reaction in each source database:
- ModelSEED rxn32707 (TR_met870_c_g): GDP-L-fucose [inside] = GDP-L-fucose [outside]
